SynGO synapse annotation of Lrfn1
Organism: Rattus norvegicus
Type: Gene Ontology causal activity model
Rationale: Fig.4: "Overexpression of SALM2 Leads to Increases in the Number of Excitatory Synapses and Dendritic Spines" Fig.5: "Mislocalized Expression of SALM2 Disrupts Excitatory Synapses and Dendritic Spines" Fig.6: "Direct Aggregation of SALM2 Induces Clustering of Excitatory Postsynaptic Proteins" Fig.7: "Knockdown of SALM2 by siRNA Leads to the Loss of Morphological and Functional Excitatory Synapses". Experimental description: Dissociated culture is of rat species: "Primary hippocampal cultures were prepared from embryonic day (E) 18-19 rat hippocampi described previously." 15/01/2018 Pim - Overexpressed SALM2 is of rat species: ". Full-length rat SALM2 (aa 1-766) was PCR-amplified from a rat brain cDNA library"
Gene products: Lrfn1

Annotated activities:
1. activity of Lrfn1 [PMID 16630835]
   part of: regulation of postsynaptic density assembly (occurs in hippocampal formation) [PMID 16630835]